MNXR169137: reaction in the MetaNetX namespace

Reaction: a ganglioside GA1 (d18:1(4E)) + N-acetylneuraminate = a ganglioside GM1 (d18:1(4E)) + H2O
Not balanced or not checked.
Compounds:
- a ganglioside GA1 (d18:1(4E)) (MNXM1104127; chebi:27938), C45H79N2O23*, charge 0, SMILES [*]C(=O)N[C@@H](CO[C@@H]1O[C@H](CO)[C@@H](O[C@@H]2O[C@H](CO)[C@H](O[C@@H]3O[C@H](CO)[C@H](O)[C@H](O[C@@H]4O[C@H](CO)[C@H](O)[C@H](O)[C@H]4O)[C@H]3NC(C)=O)[C@H](O)[C@H]2O)[C@H](O)[C@H]1O)[C@H](O)/C=C/CCCCCCCCCCCCC
- N-acetylneuraminate (MNXM1106046; chebi:35418), C11H18NO9, charge -1, SMILES CC(=O)N[C@H]1[C@H]([C@H](O)[C@H](O)CO)OC(O)(C(=O)[O-])C[C@@H]1O
- a ganglioside GM1 (d18:1(4E)) (MNXM1105922; chebi:77709), C56H95N3O31*, charge -1, SMILES [*]C(=O)N[C@@H](CO[C@@H]1O[C@H](CO)[C@@H](O[C@@H]2O[C@H](CO)[C@H](O[C@@H]3O[C@H](CO)[C@H](O)[C@H](O[C@@H]4O[C@H](CO)[C@H](O)[C@H](O)[C@H]4O)[C@H]3NC(C)=O)[C@H](O[C@]3(C(=O)[O-])C[C@H](O)[C@@H](NC(C)=O)[C@H]([C@H](O)[C@H](O)CO)O3)[C@H]2O)[C@H](O)[C@H]1O)[C@H](O)/C=C/CCCCCCCCCCCCC
- H2O (WATER; mnx:WATER), H2O, charge 0, SMILES [H]O[H]

The same reaction in each source database:
- Rhea 48072: a ganglioside GM1 (d18:1(4E)) + H2O = a ganglioside GA1 (d18:1(4E)) + N-acetylneuraminate
